Caption: Microbial tryptophan is catabolized on host physiology. With the help of dietary proteins, the tryptophan is released by the gut microbiome. This tryptophan−1, the kynurenine pathway; 2, serotonin pathway; 3, protein synthesis; 4, direct transformation. The microbiome-associated metabolic relationship was identified from fatty acids, lipids, amino acids, and metabolites.
Paper: Recent Trends of Microbiota-Based Microbial Metabolites Metabolism in Liver Disease. Raja Ganesan, et al. Front Med (Lausanne). 2022;9:841281. PMC9125096, F2
Pathway figure: Recent Trends of Microbiota-Based Microbial Metabolites Metabolism in Liver Disease
